(S)-dihydroorotate + A = orotate + AH2
Rhea reaction RHEA:18073

Participants:
- (S)-dihydroorotate: CHEBI:30864; formula C5H5N2O4, charge -1; SMILES O=C1C[C@@H](C(=O)[O-])NC(=O)N1
- A [hydrogen acceptor]: CHEBI:13193; formula R, charge 0; SMILES *
- orotate: CHEBI:30839; formula C5H3N2O4, charge -1; SMILES O=C([O-])c1cc(=O)[nH]c(=O)[nH]1
- AH2 [hydrogen donor]: CHEBI:17499; formula H2R, charge 0; SMILES [H]*[H]
Reaction SMILES (left to right): O=C1C[C@@H](C(=O)[O-])NC(=O)N1.*>>O=C1C=C(C(=O)[O-])NC(=O)N1.[H]*[H]
Status: approved, chemically balanced.
Gene Ontology function: GO:0004152 dihydroorotate dehydrogenase activity
Cross-references: MetaCyc DIHYDROOROTATE-DEHYDROGENASE-RXN; EcoCyc RXN0-6491; MetaCyc RXN0-6491; KEGG R01868
Comment: Parent reaction
General form of 4 reaction(s):
- (S)-dihydroorotate + NAD(+) = orotate + NADH + H(+) (RHEA:13513)
- (S)-dihydroorotate + NADP(+) = orotate + NADPH + H(+) (RHEA:14861)
- (S)-dihydroorotate + fumarate = orotate + succinate (RHEA:30059)
- (S)-dihydroorotate + a quinone = orotate + a quinol (RHEA:30187)

Enzymes curated in Swiss-Prot (1 proteins, 1 organisms):
- Dictyostelium discoideum (Social amoeba): pyr4, Dihydroorotate dehydrogenase (P07670; physiological direction left-to-right; experimental; PMID:2996629)
